Reaction: ATP + Pyridinium-3,5-biscarboxylic acid mononucleotide <=> Diphosphate + 5-Carboxy-1-(5-O-phospho-beta-D-ribofuranosyl)pyridin-1-ium-3-carbonyl adenylate
KEGG reaction R12059

## Equation
ATP + Pyridinium-3,5-biscarboxylic acid mononucleotide <=> Diphosphate + 5-Carboxy-1-(5-O-phospho-beta-D-ribofuranosyl)pyridin-1-ium-3-carbonyl adenylate

## Compounds
- ATP (C00002, C10H16N5O13P3)
- Diphosphate (C00013, H4P2O7)
- Pyridinium-3,5-biscarboxylic acid mononucleotide (C21851, C12H15NO11P)
- 5-Carboxy-1-(5-O-phospho-beta-D-ribofuranosyl)pyridin-1-ium-3-carbonyl adenylate (C21877, C22H27N6O17P2)

## Substrate-product pairs
- Pyridinium-3,5-biscarboxylic acid mononucleotide / 5-Carboxy-1-(5-O-phospho-beta-D-ribofuranosyl)pyridin-1-ium-3-carbonyl adenylate (RC00043)

## Enzymes
- intrinsic cysteine-dependent pyridinium-3,5-bisthiocarboxylic acid mononucleotide synthase (EC 4.4.1.37)
- extrinsic cysteine-dependent pyridinium-3,5-bisthiocarboxylic acid mononucleotide synthase (EC 4.4.1.45)

## Orthologs
- cysteine-dependent pyridinium-3,5-bisthiocarboxylic acid mononucleotide synthase (larE, K06864)

## Comment
- the first step of three-step reaction (see R12062, R12059+R12060+R12061)
- the first step of two-step reaction (see R13530, R12059+R13531)
